Pathway figure: Triple Isozyme Lactic Acid Dehydrogenase Inhibition in Fully Viable MDA-MB-231 Cells Induces Cytostatic Effects That Are Not Reversed by Exogenous Lactic Acid
Paper: Triple Isozyme Lactic Acid Dehydrogenase Inhibition in Fully Viable MDA-MB-231 Cells Induces Cytostatic Effects That Are Not Reversed by Exogenous Lactic Acid. Elizabeth Mazzio, et al. Biomolecules. 2021 Dec;11(12):1751. PMC8698706, F10
Automatic matches of the figure's words to Homo sapiens gene names (unchecked): ORC2, ORC4, SKP2, MCM2, MCM3, MCM4, SMAD2, SMAD3, SMAD4, CDK2, E2F1, PCNA, CDK7, CDC45, CDC7, CDC25A, BUB1, MYT1, BUB3, SMC3, STAG1, STAG2, CDC20
Automatic matches of the figure's words to Mus musculus gene names (unchecked): Orc2, Orc4, Skp2, tu, Mcm2, Mcm3, Mcm4, Mcm7, Smad2, Smad3, Smad4, Cdk2, E2f1, Pcna, Cdk7, Cdc45, Cdc7, Cdc25a, tp, Bub1, Myt1, Bub3, Smc3, Stag1, Stag2, Rad21, Esp1, Cdc20

Caption: DEG-down-regulated transcripts by GNE-140 vs. controls in MDA-MB-231 cells by pathway analysis show loss of function in cell cycle related genes. Down-regulated DEGS are denoted (red stars) within the KEGG cell cycle pathway.
